Equation: trimethylamine + 2 Fe(III)-[cytochrome c] + H2O = trimethylamine N-oxide + 2 Fe(II)-[cytochrome c] + 3 H(+)
Left side:
- trimethylamine [trimethylammonium]: CHEBI:58389; formula C3H10N, charge 1; SMILES C[NH+](C)C
- H2O [water]: CHEBI:15377; formula H2O, charge 0; SMILES O
- 2 x Fe(III)-[cytochrome c]: GENERIC:14399; reactive part Fe(3+) (CHEBI:29034)
Right side:
- trimethylamine N-oxide: CHEBI:15724; formula C3H9NO, charge 0; SMILES C[N+](C)(C)[O-]
- 2 x Fe(II)-[cytochrome c]: GENERIC:10350; reactive part Fe(2+) (CHEBI:29033)
- 3 x H(+) [hydron]: CHEBI:15378; formula H, charge 1; SMILES [H+]
Reaction SMILES (left to right): C[NH+](C)C.[Fe+3].[Fe+3].[H]O[H]>>C[N+](C)(C)[O-].[Fe+2].[Fe+2].[H+].[H+].[H+]
Status: approved, chemically balanced.

Enzymes curated in Swiss-Prot (18 proteins, 15 organisms):
- Escherichia coli (strain K12): torA (P33225; experimental; PMID:30945846, PMID:35566344, PMID:39769096); torZ (P46923; physiological direction right-to-left; experimental; PMID:11004177)
- Cereibacter sphaeroides (Rhodobacter sphaeroides): dmsA (Q57366)
- Escherichia coli O157:H7: torA (P58360; by similarity); torZ (P58362)
- Escherichia coli O6:H1 (strain CFT073 / ATCC 700928 / UPEC): torZ (Q8CVZ3); torA (Q8CW73; by similarity)
- Haemophilus influenzae (strain ATCC 51907 / DSM 11121 / KW20 / Rd): torZ (P44798)
- Pasteurella multocida (strain Pm70): torA (Q9CK41; by similarity)
- Rhodobacter capsulatus (Rhodopseudomonas capsulata): dorA (Q52675)
- Salmonella typhi: torA (Q8Z2M4; by similarity)
- Salmonella typhimurium (strain LT2 / SGSC1412 / ATCC 700720): torA (Q8ZKZ7; by similarity)
- Shewanella massilia: torA (O87948; by similarity)
- Shewanella oneidensis (strain ATCC 700550 / JCM 31522 / CIP 106686 / LMG 19005 / NCIMB 14063 / MR-1): torA (Q8EHI9; by similarity)
- Vibrio cholerae serotype O1 (strain ATCC 39315 / El Tor Inaba N16961): torA (Q9KRF0; by similarity)
- Vibrio parahaemolyticus serotype O3:K6 (strain RIMD 2210633): torA (Q87QI7; by similarity)
- Vibrio vulnificus (strain CMCP6): torA (Q8D8S3; by similarity)
- Vibrio vulnificus (strain YJ016): torA (Q7MLQ2; by similarity)

Literature: PMID:1337081, PMID:9165084, PMID:9813128, PMID:11056172

Enzyme classification: EC 1.7.2.3, trimethylamine-N-oxide reductase
Gene Ontology function: GO:0050626 trimethylamine-N-oxide reductase (cytochrome c) activity
Cross-references: EcoCyc 1.7.2.3-RXN; MetaCyc 1.7.2.3-RXN
Rhea entry RHEA:24236.
